Kinetic measurements of one enzymatic reaction
Agaricus bisporus: monophenol monooxygenase (EC 1.14.18.1), PPO2 (O42713). Source: Catalytic oxidation of acetaminophen by tyrosinase in the presence of L-proline: a kinetic study (PMID 12893300).
  - forward direction; rate law Michaelis-Menten; pH 6.5, 25 °C; Km(Acetaminophen) 0.00156 M, Vmax 0.04833 M s^-1 g^-1
  - forward direction; rate law Michaelis-Menten; pH 6.5, 25 °C; Vmax 0.145 M s^-1 g^-1, concentration(L-Proline) 0.002 M, Km(Acetaminophen) 0.00156 M

Reaction: O2 + Acetaminophen <-> H2O + 4-Acetamido-o-benzoquinone (SABIO-RK)
MetaNetX Reaction: MNXR130366